cg3261 regulon
Corynebacterium glutamicum ATCC 13032, CoryneRegNet 7

Repressed targets (1):
- cg3263: predicted, PMID 20491930
